Reaction: indolin-2-one (MNXM1049) + a reduced flavin (MNXM728238) + O2 (MNXM735438) = 3-hydroxyindolin-2-one (MNXM1367396) + an oxidized flavin (MNXM729100) + H2O (WATER)
Not balanced or not checked.
Compounds:
- indolin-2-one (MNXM1049; chebi:31697), C8H7NO, charge 0, SMILES O=C1CC2=C(C=CC=C2)N1
- a reduced flavin (MNXM728238; chebi:62787), C12H11N4O2*, charge 0, SMILES [*]N1C2=CC(C)=C(C)C=C2NC2=C1NC(=O)NC2=O
- O2 (MNXM735438; chebi:15379), O2, charge 0, SMILES O=O
- 3-hydroxyindolin-2-one (MNXM1367396; chebi:28536), C8H7NO2, charge 0, SMILES O=C1NC2=C(C=CC=C2)C1O
- an oxidized flavin (MNXM729100; chebi:60531), C12H8N4O2*, charge -1, SMILES [*]N1C2=CC(C)=C(C)C=C2N=C2C(=O)[N-]C(=O)N=C21
- H2O (WATER; mnx:WATER), H2O, charge 0, SMILES [H]O[H]

The same reaction in each source database:
- MetaCyc: indolin-2-one + dioxygen + a reduced [NADPH-hemoprotein reductase] => 3-hydroxyindolin-2-one + an oxidized [NADPH-hemoprotein reductase] + H2O

Names: indolin-2-one monooxygenase
EC numbers: 1.14.14.157 (indolin-2-one monooxygenase)
Source identifiers: MetaCyc RXN-6682
MetaNetX MNXR121869
